Curated chemical-gene interactions, Comparative Toxicogenomics Database
Organism: Homo sapiens

Interactions in context:
- the compound inhibits the reaction [Lipopolysaccharides results in increased expression of ALOX5 mRNA] (PMID 21877189)
- the compound inhibits the reaction [Lipopolysaccharides results in increased expression of CHUK protein] (PMID 21877189)
- the compound inhibits the reaction [Lipopolysaccharides results in increased expression of IKBKB protein] (PMID 21877189)
- the compound inhibits the reaction [Lipopolysaccharides results in increased expression of IL1B mRNA] (PMID 21877189)
- the compound inhibits the reaction [Lipopolysaccharides results in increased expression of IL1B protein] (PMID 21877189)
- the compound inhibits the reaction [Lipopolysaccharides results in increased secretion of IL1B protein] (PMID 21877189)
- the compound inhibits the reaction [Lipopolysaccharides results in increased expression of IL6 mRNA] (PMID 21877189)
- the compound inhibits the reaction [Lipopolysaccharides results in increased expression of IL6 protein] (PMID 21877189)
- the compound inhibits the reaction [Lipopolysaccharides results in increased secretion of IL6 protein] (PMID 21877189)
- the compound inhibits the reaction [Lipopolysaccharides results in increased phosphorylation of MAPK1 protein] (PMID 21877189)
- the compound inhibits the reaction [Lipopolysaccharides results in increased phosphorylation of MAPK3 protein] (PMID 21877189)
- the compound inhibits the reaction [Lipopolysaccharides results in increased expression of NFKB1 protein] (PMID 21877189)
- the compound inhibits the reaction [Lipopolysaccharides results in increased phosphorylation of NFKBIA protein] (PMID 21877189)
- the compound inhibits the reaction [Lipopolysaccharides results in increased expression of NOS2 mRNA] (PMID 21877189)
- the compound inhibits the reaction [Lipopolysaccharides results in increased expression of NOS2 protein] (PMID 21877189)
- the compound inhibits the reaction [Lipopolysaccharides results in increased expression of PLA2G4A mRNA] (PMID 21877189)
- the compound inhibits the reaction [Lipopolysaccharides results in increased expression of PLA2G4A protein] (PMID 21877189)
- the compound inhibits the reaction [Lipopolysaccharides results in increased expression of PTGS2 mRNA] (PMID 21877189)
- the compound inhibits the reaction [Lipopolysaccharides results in increased expression of PTGS2 protein] (PMID 21877189)
- the compound inhibits the reaction [Lipopolysaccharides results in increased expression of RELA protein] (PMID 21877189)
- the compound inhibits the reaction [Lipopolysaccharides results in increased expression of TNF mRNA] (PMID 21877189)
- the compound inhibits the reaction [Lipopolysaccharides results in increased expression of TNF protein] (PMID 21877189)
- the compound inhibits the reaction [Lipopolysaccharides results in increased secretion of TNF protein] (PMID 21877189)

Compound: glucosamine 6-O-sulfate (MeSH C046905)
